CPN1: pathway-derived functional interactions
Reactome functional interaction network. Organism: Homo sapiens.

- CPN1 acts on [catalysis] C3, C5.
- CPN1 is functionally linked, without direction, to [same complex] CPN2.